MNXR182165: RXN-11388.c.metaexp.NAD_NADH

Reaction: NADH (MNXM10) + Gibberellin A9 (MNXM1364193) + O2 (MNXM735438) = 16alpha, 17-epoxy gibberellin A9 (MNXM741718) + NAD(+) (MNXM8) + H2O (WATER)
Mass and charge balanced.
Compounds:
- NADH (MNXM10; chebi:57945), C21H27N7O14P2, charge -2, SMILES NC(=O)C1=CN([C@@H]2O[C@H](COP(=O)([O-])OP(=O)([O-])OC[C@H]3O[C@@H](N4C=NC5=C4N=CN=C5N)[C@H](O)[C@@H]3O)[C@@H](O)[C@H]2O)C=CC1
- Gibberellin A9 (MNXM1364193; keggC:C11863), C19H24O4, charge 0, SMILES C=C1C[C@]23C[C@H]1CC[C@H]2[C@@]12CCC[C@](C)(C(=O)O1)[C@H]2[C@@H]3C(=O)O
- O2 (MNXM735438; chebi:15379), O2, charge 0, SMILES O=O
- 16alpha, 17-epoxy gibberellin A9 (MNXM741718; metacycM:CPD-12354), C19H23O5, charge -1, SMILES C[C@@]12CCC[C@@]3(OC1=O)[C@@H]1CC[C@@H]4C[C@]1(CC41CO1)[C@@H](C(=O)[O-])[C@@H]32
- NAD(+) (MNXM8; chebi:57540), C21H26N7O14P2, charge -1, SMILES NC(=O)C1=CC=C[N+]([C@@H]2O[C@H](COP(=O)([O-])OP(=O)([O-])OC[C@H]3O[C@@H](N4C=NC5=C4N=CN=C5N)[C@H](O)[C@@H]3O)[C@@H](O)[C@H]2O)=C1
- H2O (WATER; mnx:WATER), H2O, charge 0, SMILES [H]O[H]
EC numbers: 1.14.-.-

The same reaction in each source database:
- ModelSEED rxn37072 (RXN-11388.c.metaexp.NAD_NADH): NADH + O2 + H+ + Gibberellin A9 = H2O + NAD + 16alpha, 17-epoxy GA9
- ModelSEED rxn37074 (RXN-11388.r.metaexp.NAD_NADH): NADH + O2 + H+ + Gibberellin A9 = H2O + NAD + 16alpha, 17-epoxy GA9
